A biosynthetic gene cluster
Organism:    (NCBI taxon 1341132)
Biosynthetic class: PKS, Type I (ketide length 9; cyclases fum1)
Locus: KJ934798.1. Evidence linking the locus to the compound: Correlation of genomic and metabolomic data [doi:10.1016/j.fgb.2014.09.009]
Annotation: completeness complete, quality high, entry pending.

Genes, in cluster order
- fum1 (AIT39686.1): iterative polyketide synthase. predicted role: biosynthetic; domain order PKS_KS(Iterative-KS) - PKS_AT - PKS_DH - cMT - PKS_ER - PKS_KR - PKS_PP
- fum19 (AIT39687.1): ABC transporter. predicted role: transport
- fum15 (AIT39688.1): hydroxylase. predicted role: biosynthetic, additional; domains p450
- fum21 (AIT39689.1): transcription factor
- fum14 (AIT39690.1): condensation-domain protein. predicted role: biosynthetic, additional; domain order PP-binding - Condensation_DCL
- fum13 (AIT39691.1): carbonyl reductase. predicted role: biosynthetic, additional; domain order PKS_KR
- fum8 (AIT39692.1): aminotransferase. predicted role: biosynthetic, additional; domain order Aminotran_1_2
- fum3 (AIT39693.1): hydroxylase. predicted role: biosynthetic, additional; domains PhyH
- fum7 (AIT39694.1): dehydrogenase. predicted role: biosynthetic, additional; domains Fe-ADH
- fum10 (AIT39695.1): acyl-CoA synthase. predicted role: biosynthetic, additional; domain order AMP-binding
- sdr1 (AIT39696.1): short-chain dehydrogenase reductase. predicted role: biosynthetic, additional; domain order PKS_KR
- fum6 (AIT39697.1): hydroxylase. predicted role: biosynthetic, additional; domains p450

References: doi:10.1016/j.fgb.2014.09.009, doi:10.1080/1040841x.2021.1979465

This cluster makes fumonisin B2, fumonisin B4 (MIBiG BGC0002904).

Compounds
- fumonisin B2: C34H59NO14, 705.8390 Da; class Linear polyketide; SMILES CCCC[C@@H](C)[C@H]([C@H](C[C@@H](C)CCCCCC[C@H](C[C@@H]([C@H](C)N)O)O)OC(=O)C[C@@H](CC(=O)O)C(=O)O)OC(=O)C[C@@H](CC(=O)O)C(=O)O; bioactivity: toxic; structure evidence: Chemical derivatisation [doi:10.1016/j.fgb.2014.09.009]; database ids npatlas:NPA006013
- fumonisin B4: C34H59NO13, 689.8400 Da; class Linear polyketide; SMILES CCCC[C@@H](C)[C@H]([C@H](C[C@@H](C)CCCCCCCC[C@H]([C@H](C)N)O)OC(=O)C[C@@H](CC(=O)O)C(=O)O)OC(=O)C[C@@H](CC(=O)O)C(=O)O; structure evidence: Chemical derivatisation [doi:10.1016/j.fgb.2014.09.009]; database ids npatlas:NPA001928